beta-lactamase class D OXA-62
KEGG ortholog K19211
Symbol: blaOXA-62
EC: 3.5.2.6

## Pathways
  beta-Lactam resistance (map01501)

## Modules
  Carbapenem resistance (M00851)

## Functional classification
  KEGG Orthology (KO) > Brite Hierarchies > Protein families: signaling and cellular processes > Antimicrobial resistance genes
  Enzymes > 3. Hydrolases > 3.5  Acting on carbon-nitrogen bonds, other than peptide bonds > 3.5.2  In cyclic amides > 3.5.2.6  beta-lactamase
  Antimicrobial resistance genes > Gene variants > beta-Lactamase genes > Class D [MT]
  Antimicrobial resistance: KEGG signatures [br01600.html] > Signature KOs for antimicrobial resistance

## Cross-references
  COG: COG2602
  GO: 0008800 0008658

## References
  Schneider I et al. Novel carbapenem-hydrolyzing oxacillinase OXA-62 from Pandoraea pnomenusa. Antimicrob Agents Chemother 50:1330-5 (2006) doi:10.1128/AAC.50.4.1330-1335.2006
